EC 3.2.1.22: alpha-galactosidase (BRENDA) (part 11 of 19)
Reaction: Hydrolysis of terminal, non-reducing alpha-D-galactose residues in alpha-D-galactosides, including galactose oligosaccharides, galactomannans and galactolipids

Specific activity (continued):
- 12 µmol/min/mg (isoform Ag-I, after 7fold purification, at pH 7.0 and 36°C); Acinetobacter sp. [E 2015]
- 12.3 µmol/min/mg; Athelia rolfsii [Kaji 1972]
- 1255 µmol/min/mg (pH 5.0, 40°C, substrate 4-nitrophenyl-alpha-D-galactopyranoside); Penicillium canescens [Sinitsyna 2008]
- 129 µmol/min/mg (alpha-galactosidase I); Bacteroides ovatus [Gheradini 1985]
- 137 µmol/min/mg (substrate 4-nitrophenyl alpha-D-galactopyranoside, temperature not specified in the publication, pH 5); Phanerodontia chrysosporium [Brumer III 1999b]
- 14.2 µmol/min/mg (enzyme form P1); Glycine max [Guimaraes 2001]
- 14.46 µmol/min/mg (alpha-galactosidase 1); Carica papaya [Soh 2006]
- 14.8 µmol/min/mg; Prunus dulcis [Malhotra 1967]
- 15.4 µmol/min/mg (pH 7.4, 37°C, presence of NAD+, Mn2+, dithiothreitol); Halalkalibacterium halodurans [Anggraeni 2008]
- 15.9 µmol/min/mg (unpurified enzyme from fermentation broth, using p-nitrophenyl alpha-D-galactopyranoside as a substrate); Thermomyces lanuginosus [Rezessy-Szabo 2007a]
- 1598 µmol/min/mg (alpha-galactosidase I); Aspergillus tamarii [Civas 1984b]
- 1600 µmol/min/mg (alpha-galactosidase I); Lupinus angustifolius [Plant 1982]
- 1642 µmol/min/mg (alpha-galactosidase II); Aspergillus tamarii [Civas 1984b]
- 17.6 µmol/min/mg; Homo sapiens [Dean 1979a]
- 170 µmol/min/mg; Phanerodontia chrysosporium [Brumer III 1999a]
- 175 µmol/min/mg; Monascus pilosus [Wong 1986]
- 1813 µmol/min/mg (after 114fold purification, using p-nitrophenyl alpha-D-galactopyranoside as a substrate); Thermomyces lanuginosus [Rezessy-Szabo 2007a]
- 1813 µmol/min/mg (pH not specified in the publication, temperature not specified in the publication); Thermomyces lanuginosus [Rezessy-Szabo 2007b]
- 198 µmol/min/mg (substrate 4-nitrophenyl alpha-D-galactopyranoside, pH 4.5, 50°C); Rhizomucor miehei [Katrolia 2012]
- 2.02 µmol/min/mg (crude extract, in 0.1 M sodium acetate buffer, pH 5.0, at 40°C); Penicillium griseoroseum [Falkoski 2006]
- 2.1 µmol/min/mg (alpha-galactosidase 3); Carica papaya [Soh 2006]
- 2.25 µmol/min/mg (alpha-Gal II, crude extract); Oryza sativa [Li 2007]
- 2.3 µmol/min/mg (alpha-galactosidase I); Solanum lycopersicum [Pressey 1984]
- 2.8 µmol/min/mg (with cottonseed meal as substrate, at pH 5.0 and 60°C); Sphingomonas sp. [Zhou 2012]
- 20 µmol/min/mg; Bacillus sp. (in: Bacteria) [Akiba 1976]
- 2000 µmol/min/mg; Umbelopsis vinacea [Crueger 1984]
- 2060000 µmol/min/mg (placental alpha-galactosidase A); Homo sapiens [Bishop 1981]
- 21.2 µmol/min/mg (recombinant enzyme); Yersinia pestis [Cao 2008]
- 21.95 µmol/min/mg (isoenzyme alpha-Gal II); Aspergillus niger [Ademark 2001]
- 210.6 µmol/min/mg; Acremonium chrysogenum [Zaprometova 1988]
- 215 µmol/min/mg; Bifidobacterium breve [Xiao 2000]
- 217 µmol/min/mg (alpha-galactosidase II); Geobacillus stearothermophilus [Pederson 1980]
- 22 µmol/min/mg; Rattus norvegicus [Brady 1967]
- 221 µmol/min/mg (with melibiose as substrate, at pH 5.0 and 60°C); Sphingomonas sp. [Zhou 2012]
- 222 µmol/min/mg; Trametes cinnabarina [Ohtakara 1984]
- 224 µmol/min/mg (activity with p-nitrophenyl alpha-D-galactopyranoside); Thermotoga neapolitana [Miller 2001]
- 225 µmol/min/mg; Thermotoga maritima [Liebl 1998]
- 225 µmol/min/mg (activity with p-nitrophenyl alpha-D-galactopyranoside); Thermotoga maritima [Miller 2001]
- 225 µmol/min/mg (with 4-nitrophenyl alpha-D-galactopyranoside as substrate, at pH 5.0 and 60°C); Sphingomonas sp. [Zhou 2012]
- 229000 µmol/min/mg (plasma alpha-galactosidase A); Homo sapiens [Bishop 1981]
- 23.2 µmol/min/mg; Ganoderma lucidum [Sripuan 2003]
- 23.6 µmol/min/mg; Penicillium duponti [Wiley 1976]
- 230 µmol/min/mg (larger form); Cucumis sativus [Smart 1980]
- 231 µmol/min/mg (after 2100fold purification, using 4-nitrophenyl alpha-D-galactopyranoside as substrate, in 0.1 M Na+-phosphate buffer (pH 7.3), 0.15 M NaCl at 20°C); Pseudoalteromonas sp. [Balabanova 2010]
- 24.5 µmol/min/mg; Cocos nucifera [Balasubramaniam 1986]
- 247 µmol/min/mg; Thermus sp. T2 [Ishiguro 2001]
- 247.1 µmol/min/mg; Caldanaerobius polysaccharolyticus [King 2002]
- 256 µmol/min/mg (pH 5.0, 50°C, substrate raffinose); Penicillium canescens [Sinitsyna 2008]
- 256 µmol/min/mg (pH 5.0, 50°C, substrate stachyose); Penicillium canescens [Sinitsyna 2008]
- 266.6 µmol/min/mg; Thermomyces lanuginosus [Puchart 2000]
- 27350 µmol/min/mg; Escherichia coli [Kawamura 1976]
- 28.3 µmol/min/mg (alpha-galactosidase II); Umbelopsis vinacea [Shibuya 1999]
- 2800 µmol/min/mg (alpha-galactosidase IV); Trifolium repens [Williams 1978]
- 285 µmol/min/mg (alpha-galactosidase II); Lupinus angustifolius [Plant 1982]
- 29.1 µmol/min/mg; Stachys affinis [Ueno 1980]
- 290 µmol/min/mg (alpha-galactosidase I); Geobacillus stearothermophilus [Pederson 1980]
- 295.6 µmol/min/mg; Glycine max [Davis 1996]
- 298 µmol/min/mg; Trametes cinnabarina [Mitsutomi 1984]
- 3.03 µmol/min/mg (lyophilized extract, at pH 5.0 and 40°C); Debaryomyces hansenii [Baffa Junior 2018]
- 3.09 µmol/min/mg; Cucurbita pepo [Gaudreault 1983]
- 3.33 µmol/min/mg (crude extract, in 0.1 M sodium acetate buffer, pH 4.0, at 40°C); Aspergillus terreus [Falkoski 2006]
- 3.5 µmol/min/mg (pH 5.0, 50°C, substrate galactomannan with galactose/mannose ratio 1:1.72); Penicillium canescens [Sinitsyna 2008]
- 30 µmol/min/mg; Trichoderma reesei [Zeilinger 1993]
- 30 µmol/min/mg (after 65.2fold purification, at pH 5.5 and 50°C); Penicillium chrysogenum sp. 23 [Yakimova 2017]
- 30 µmol/min/mg (crude extract, in 0.1 M sodium acetate buffer, pH 5.0, at 40°C); Glycine max [Falkoski 2006]
- 30.6 µmol/min/mg; Saccharum officinarum [Chinen 1981]
- 30.8 µmol/min/mg; Mus musculus [Lusis 1976]
- 3179 µmol/min/mg; Aspergillus flavipes [Ozsoy 2003]
- 32 µmol/min/mg; Coffea sp. [Zhu 1996]
- 3530 µmol/min/mg; Medicago sativa [Itoh 1979]
- 36.8 µmol/min/mg (pH 5.0, 65°C); Aspergillus terreus [Shankar 2009]
- 4.02 µmol/min/mg; Homo sapiens [Kusiak 1978a]
- 4.25 µmol/min/mg (after 23fold purification, in 50 mM citric acid-Na2HPO4 buffer (pH 5.0) at 80°C); Saccharolobus solfataricus [Brouns 2006]
- 4.3 µmol/min/mg; Limosilactobacillus fermentum [Schuler 1985]
- 4.37 µmol/min/mg (after 20.8fold purification); Limosilactobacillus fermentum [Carrera-Silva 2006]
- 400 µmol/min/mg (after 388fold purification); Geobacillus stearothermophilus [Gote 2006]
- 4070000 µmol/min/mg (spleen alpha-galactosidase A); Homo sapiens [Bishop 1981]
- 41 µmol/min/mg (alpha-galactosidase II); Bacteroides ovatus [Gheradini 1985]
- 44 µmol/min/mg; Glycine max [Del Campillo 1982]
- 45 µmol/min/mg; Lens culinaris [Dey 1994]
- 452 µmol/min/mg (alpha-galactosidase III); Aspergillus tamarii [Civas 1984a]
- 4600 µmol/min/mg (alpha-galactosidase II); Trifolium repens [Williams 1978]
- 48.33 µmol/min/mg (37°C); Fusarium sp. [Cao 2009a]
- 49.9 µmol/min/mg; Citrullus lanatus [Itoh 1986]
- 4900 µmol/min/mg (alpha-galactosidase III); Trifolium repens [Williams 1978]
- 5.75 µmol/min/mg (unpurified enzyme from culture broth); Talaromyces flavus [Simerska 2007]
- 5.8 µmol/min/mg; Micrococcus sp. [Akiba 1976]
- 52.1 µmol/min/mg (alpha-galactosidase II, p-nitrophenyl-alpha-D-galactopyranose as subtrate); Cyamopsis tetragonoloba [McCleary 1988]
- 52.8 µmol/min/mg (alpha-Gal II, after 23.5fold purification); Oryza sativa [Li 2007]
- 53.26 µmol/min/mg (alpha-galactosidase 2); Carica papaya [Soh 2006]
- 540 µmol/min/mg (after 19.74fold purification, in 0.1 M sodium acetate buffer, pH 5.0, at 40°C); Glycine max [Falkoski 2006]
- 55 µmol/min/mg (after 27.2fold purification, in 0.1 M sodium acetate buffer, pH 5.0, at 40°C); Penicillium griseoroseum [Falkoski 2006]
- 56.61 µmol/min/mg (after 2461.3fold purification, using 4-nitrophenyl alpha-D-galactoside as substrate, at 37°C); Rhizopus sp. ACCC 30795 [Cao 2009b]
- 6.2 µmol/min/mg (pH 5.0, 50°C, substrate galactomannan with galactose/mannose ratio 1:2.4); Penicillium canescens [Sinitsyna 2008]
- 6.56 µmol/min/mg; Homo sapiens [Dean 1979b]
- 6.9 µmol/min/mg (with soybean meal as substrate, at pH 5.0 and 60°C); Sphingomonas sp. [Zhou 2012]
- 619 µmol/min/mg (after 108fold purification); Talaromyces flavus [Simerska 2007]
- 62.5 µmol/min/mg (enzyme form P2); Glycine max [Guimaraes 2001]
- 67.3 µmol/min/mg (after 20.20fold purification, in 0.1 M sodium acetate buffer, pH 4.0, at 40°C); Aspergillus terreus [Falkoski 2006]
- 68.3 µmol/min/mg; Vonarxula javanica [Cavazzoni 1987]
- 68.7 µmol/min/mg (alpha-galactosidase I); Umbelopsis vinacea [Shibuya 1999]
- 74.1 µmol/min/mg; Coffea sp. [Haibach 1991]
- 74.6 µmol/min/mg (after 60.4fold purification); Rhizopus sp. [Cao 2007]
- 74.62 µmol/min/mg (purified recombinant enzyme); Homo sapiens [Chen 2000b]
- 77.13 µmol/min/mg (alpha-galactosidase II); Medicago sativa [McCleary 1988]
- 8 µmol/min/mg (isoform Ag-II, after 4.7fold purification, at pH 7.0 and 36°C); Acinetobacter sp. [E 2015]
- 81.54 µmol/min/mg (alpha-galactosidase I); Medicago sativa [McCleary 1988]
- 82 µmol/min/mg (alpha-galactosidase II); Solanum lycopersicum [Pressey 1984]
- 83.6 µmol/min/mg (pH 5.0, 40°C); Tachigali multijuga [Fialho 2008]
- 85 µmol/min/mg; Thermotoga neapolitana [Duffaud 1997]
- 85.8 µmol/min/mg; Helianthus annuus [Kim 2003]
- 85.8 µmol/min/mg (pH 5.0, 37°C); Thermothielavioides terrestris [Saad 2012]
- 87.52 µmol/min/mg (after 28.88fold purification, at pH 5.0 and 40°C); Debaryomyces hansenii [Baffa Junior 2018]
- 89150 µmol/min/mg; Vigna radiata [Dey 1984]
- 9.13 µmol/min/mg (alpha-Gal III, after 29.5fold purification); Oryza sativa [Li 2007]
- 9.21 µmol/min/mg (crude extract, at pH 4.6 and 50°C); Diehliomyces microsporus [Yang 2015]
- 9.6 µmol/min/mg; Aspergillus niger [Adya 1977]
- 94.5 µmol/min/mg; Coffea sp. [Harpaz 1974]
- 98 µmol/min/mg (pH 5.0, 40°C, substrate 4-nitrophenyl-alpha-D-galactopyranoside); Penicillium canescens [Sinitsyna 2008]
- 98.58 µmol/min/mg; Trifolium repens [Williams 1977]

Function:
- malfunction (defects in human alpha-GAL lead to the development of Fabry disease, a lysosomal storage disorder characterized by the buildup of alpha-galactosylated substrates in the tissues); Homo sapiens [Guce 2010]
- malfunction (dendritic cells deficient in alpha-galactosidase-A activity induce vigorous iNKT cell activation in the absence of exogenous antigen. Reconstitution of alpha-galactosidase-A-deficient dendritic cells with recombinant enzyme fully abrogate the iNKT cell response. Lack of alpha-galactosidase-A promote iNKT cell stimulation in vivo. Endogenous iNKT cells in Gla-/- hosts show signs of chronic exposure to self antigens); Mus musculus [Darmoise 2010]
- malfunction (loss-of-function mutations of the enzyme cause Fabry disease); Homo sapiens [Riera 2015]
- metabolism (stachyose biosynthesis); Cucumis sativus [Meng 2008]
- physiological function (AkalphaGal is a thylakoid membrane-degrading enzyme involved in the degradation of digalactosyl diacylglycerol during rice leaf senescence); Oryza sativa [Lee 2009]
- physiological function (raffinose phloem unloading); Arabidopsis thaliana [Peters 2010]

Expression:
- down-regulated (enzyme activity in Fabry disease patients is significantly lower than values measured for healthy controls); Homo sapiens [Daitx 2012]
- up-regulated (Cicer arietinum (chick pea seed) is the best substrate for alpha-galactosidase production); Thermothielavioides terrestris [Saad 2012]

Localisation:
- cell surface; Acer pseudoplatanus [Keegstra 1970]
- cell wall; Lens culinaris [Corchete 1987]
- chloroplast; Spinacia oleracea, Oryza sativa [Dey 1972, Lee 2009]
- cytoplasm; Rattus norvegicus, Lactiplantibacillus plantarum [Dey 1972, Silvestroni 2002]
- endoplasmic reticulum; Homo sapiens [Kase 2000]
- endoplasmic reticulum (a hydrophobic signal peptide region is identified which is indicative that the enzyme enters the lumen of the endoplasmic reticulum during its translation, prior to its export to the protein body or cell wall, the presumed sites of its substrates); Solanum lycopersicum [Feurtado 2001]
- extracellular; Streptomyces olivaceus, Aspergillus tamarii, Aspergillus niger, Trichoderma reesei, Aspergillus ficuum, Aspergillus nidulans, Phlebia radiata, Thermomyces lanuginosus, Aspergillus flavipes, Saccharopolyspora erythraea, Aspergillus terreus, Debaryomyces hansenii, Saccharomyces cerevisiae [Crueger 1984, Civas 1984a, Adya 1977, Zeilinger 1993, Zapater 1990, Rios 1993, Prendecka 2003, Puchart 2000, Ozsoy 2003, Post 2005, Shankar 2009, Viana 2009, Fernandez-Leiro 2010a, Rezessy-Szabo 2007b, Alvarez-Cao 2019]
- intracellular; Bifidobacterium breve, Debaryomyces hansenii [Xiao 2000, Viana 2009]
- lysosome; Homo sapiens, Mus musculus [Scram 1981, Lusis 1976, Guce 2010, Yan 2010, Daitx 2012, Lukas 2013, Daitx 2015, Citro 2016]
- lysosome (recombinant enzyme expressed in COS-7 cell); Homo sapiens [Hamanaka 2008]
- mitochondrion; Rattus norvegicus, Spinacia oleracea [Dey 1972]
- particle-bound; Sus scrofa [Dey 1972]
- protein storage vacuole; Lens culinaris [Corchete 1987]
- thylakoid membrane; Oryza sativa [Lee 2009]

References:
[Plant 1982] Plant, A.R.; Moore, K.G. alpha-D-Mannosidase and alpha-D-galactosidase from protein bodies of Lupinus angustifolius cotyledons (1982), Phytochemistry, 21, 985-989.
[Kusiak 1978a] Kusiak, J.W.; Quirk, J.M.; Brady, R.O. Ceramide trihexosidase from human placenta (1978), Methods Enzymol., 50, 533-537.
[Brady 1967] Brady, R.O.; Gal, A.E.; Bradley, R.M.; Martensson, E. The metabolism of ceramide trihexosides. I. Purification and properties of an enzyme that cleaves the terminal galactose molecule of galactosylgalactosylglucosylceramide (1967), J. Biol. Chem., 242, 1021-1026.
[Dey 1972] Dey, P.M.; Pridham, J.B. Biochemistry of alpha-galactosidases (1972), Adv. Enzymol. Relat. Areas Mol. Biol., 36, 91-130.
[Harpaz 1974] Harpaz, N.; Flowers, H.M. alpha-Galactosidase (1974), Methods Enzymol., 34, 347-350.
[Crueger 1984] Crueger, A.; Crueger, W. Carbohydrates (1984), Biotechnology (Kieslich, K. , ed. ) Verlag Chemie, Weinheim, 6A, 421-457.
[McCleary 1988] McCleary, B.V. alpha-D-Galactosidase from lucerne and guar seed (1988), Methods Enzymol., 160, 627-632.
[Zaprometova 1988] Zaprometova, O.M.; Ulezlo, I.V. Isolation and purification af a mold alpha-Galactosidase (1988), Biotechnol. Appl. Biochem., 10, 232-241.
[Cavazzoni 1987] Cavazzoni, V.; Adami, A.; Craveri, R. alpha-Galactosidase from yeast Candida javanica (1987), Appl. Microbiol. Biotechnol., 26, 555-559.
[Corchete 1987] Corchete, M.P.; Guerra, H. alpha- and beta-Galactosidase activities in protein bodies and cell walls of lentil seed cotyledons (1987), Phytochemistry, 26, 927-932.
[Wong 1986] Wong, H.C.; Hu, C.A.; Yeh, H.L.; Su, W.; Lu, H.C.; Lin, C.F. Production, purification and characterization of alpha-galactosidase from Monascus pilosus (1986), Appl. Environ. Microbiol., 52, 1147-152.
[Balasubramaniam 1986] Balasubramaniam, K.; Mathew, C.D. Purification of alpha-galactosidase from coconut (1986), Phytochemistry, 25, 1819-1821.
[Itoh 1986] Itoh, T.; Uda, Y.; Nakagawa, H. Purification and characterization of alpha-galactosidase from watermelon (1986), J. Biochem., 99, 243-250.
[Schuler 1985] Schuler, R.; Mudgett, R.E.; Mahoney, R.R. Kinetic properties of alpha-D-Galactosidase from Lactobacillus fermenti (1985), Enzyme Microb. Technol., 7, 207-211.
[Gheradini 1985] Gheradini, F.; Babcock, M.; Salyers, A.A. Purification and characterization of two alpha-galactosidases associated with catabolism of guar gum and other alpha-galactosides by Bacteroides ovatus (1985), J. Bacteriol., 161, 500-506.
[Mitsutomi 1984] Mitsutomi, M.; Ohtakara, A. A simplified procedure for purification and crystallization of thermostable alpha-galactosidase from Pycnoporus cinnabarinus (1984), Agric. Biol. Chem., 48, 3153-3155.
[Ohtakara 1984] Ohtakara, A.; Mitsutomi, M.; Uchida, Y. Purification and enzymatic properties of alpha-galactosidase from Pycnoporus cinnabarinus (1984), Agric. Biol. Chem., 48, 1319-1327.
[Civas 1984a] Civas, A.; Eberhard, R.; Le Dizet, P.; Petek, F. Glycosidases induced in Aspergillus tamarii. Secreted alpha-D-galactosidase and beta-D-mannase (1984), Biochem. J., 219, 857-863.
[Civas 1984b] Civas, A.; Eberhard, R.; Le Dizet, P.; Petek, F. Glycosidases induced in Aspergillus tamarii. Mycelial alpha-D-galactosidass (1984), Biochem. J., 219, 849-855.
[Pressey 1984] Pressey, R. Tomato alpha-Galactosidases: conversion of human type B erythrocytes to type O (1984), Phytochemistry, 23, 55-58.
[Dey 1984] Dey, P.M. Characteristic features of an alpha-galactosidase from mung beans (1984), Eur. J. Biochem., 140, 385-390.
[Gaudreault 1983] Gaudreault, P.R.; Webb, J.A. Partial purification and properties of an alkaline alpha-galactosidase from mature leaves of Cucurbita pepo (1983), Plant Physiol., 71, 662-668.
[Del Campillo 1982] Del Campillo, E.; Shannon, M. An alpha-galactosidase with hemagglutinin properties from soybean seeds (1982), Plant Physiol., 69, 628-631.
[Scram 1981] Scram, A.W.; Tager, J.M. The specificity of lysosomal hydrolases: human alpha-Galactosidas isoenzymes (1981), Trends Biochem. Sci., 6, 328-330.
[Chinen 1981] Chinen, I.; Nakamura, T.; Fukuda, N. Purification and properties of alpha-galactosidase from immature stalks of Saccharum officinarum (sugar cane) (1981), J. Biochem., 90, 1453-1461.
[Bishop 1981] Bishop, D.F.; Desnick, R.F. Affinity purification of alpha-galactosidase A from human spleen, placenta, and plasma with elemination of pyrogene contamination (1981), J. Biol. Chem., 256, 1307-1316.
[Ueno 1980] Ueno, Y.; Ikami, T.; Yamauchi, R.; Kato, K. Purification and some properties of alpha-galactosidase from tubers of Stachys affinis (1980), Agric. Biol. Chem., 44, 2623-2629.
[Smart 1980] Smart, E.L.; Pharr, D.M. Characterization of alpha-Galactosidas from cucumber leaves (1980), Plant Physiol., 66, 731-734.
[Pederson 1980] Pederson, D.M.; Goodman, R. Isozymes of alpha-Galactosidas from Bacillus stearothermophilus (1980), Can. J. Microbiol., 26, 978-984.
[Dean 1979a] Dean, K.J.; Sweeley, C.C. Studies on human liver alpha-galactosidase. I Purification of alpha-Galactosidas A and its enzymatic properties with glycolipid and oligosaccharide substrates (1979), J. Biol. Chem., 254, 9994-10000.
[Dean 1979b] Dean, K.J.; Sweeley, C.C. Studies on human liver alpha-galactosidase. II Purification and enzymatic properties of alpha-Galactosidas B (alpha-N-acetylgalactosaminidase) (1979), J. Biol. Chem., 254, 10001-10005.
[Itoh 1979] Itoh, T.; Shimura, S.; Adachi, S. alpha-galactosidase from alfalfa seeds (Medicago, sativa L.) (1979), Agric. Biol. Chem., 43, 1499-1504.
[Williams 1978] Williams, J.; Villaroya H.; Petek, F. alpha-Galactosidases II, III and IV from seeds of Trifolium repens (1978), Biochem. J., 175, 1069-1077.
[Williams 1977] Williams, J.; Villarroya, H.; Petek, F. Purification and properties of an alpha-D-galactoside galactohydrolase from seeds of Trifolium repens (white clover) (1977), Biochem. J., 161, 509-515.
[Adya 1977] Adya, S.; Elbein, A.D. Glycoprotein enzymes secreted by Aspergillus niger: purification and properties of alpha-galactosidase (1977), J. Bacteriol., 129, 850-856.
[Akiba 1976] Akiba, T.; Horikoshi, K. Properties of alpha-galactosidases of alkalophilic bacteria (1976), Agric. Biol. Chem., 40, 1851-1855.
[Lusis 1976] Lusis, A.J.; Paigen, K. Properties of mouse alpha-galactosidase (1976), Biochim. Biophys. Acta, 437, 487-497.
[Kawamura 1976] Kawamura, S.; Kasai, T.; Tanusi, S. Purification ans properties of alpha-galactosidase from Escherichia coli subsp. communior IAM 1272 (1976), Agric. Biol. Chem., 40, 641-648.
[Wiley 1976] Wiley, J. Study of an intracellular alpha-Galactosidase from the thermophilic fungus Penicillium duponti (1976), Biotechnol. Bioeng., 18, 581-585.
[Dey 1994] Dey, P.M.; Wallenfels, K. Isolation and characterization of alpha-Galactosidas from Lens esculanta (1994), Eur. J. Biochem., 50, 107-112.
[Kaji 1972] Kaji, A.; Yoshihara, O. Purification and properties of alpha-galactosidasr produced by Corticium rolfsii (1972), Agric. Biol. Chem., 36, 1335-1342.
[Malhotra 1967] Malhotra, O.P.; Dey.P.M. Purification and physical properties of sweet almond alpha Galactosidas (1967), Biochem. J., 103, 508-513.
[Davis 1996] Davis, M.O.; Hata, D.J.; Johnson, S.A.; Walker, J.C.; Smith, D.S. Cloning, expression and characterization of a blood group B active recombinant alpha-D-galactosidase from soybean (Glycine max) (1996), Biochem. Mol. Biol. Int., 39, 471-185.
[Brumer III 1999a] Brumer III, H.; Sims, P.F.G.; Sinnott.M.L. Lignocellulose degradation by Phanerochaete chrysosporium: purification and characterization of the main alpha-galactosidase (1999), Biochem. J., 339, 43-53.
[Zeilinger 1993] Zeilinger, S.; Kristufek, D.; Arisan-Atac, I.; Hodits, R.; Kubicek, C.P. Conditions of formation, purification, and characterization of an alpha-galactosidase of Trichoderma reesei RUT C-30 (1993), Appl. Biochem. Biotechnol., 59, 1347-1353.
[Duffaud 1997] Duffaud, G.D.; McCutchen, C.M.; Leduc, P.; Parker, K.N.; Kelly, R.M. Purification and characterization of extremely thermostable beta-mannanase, beta-mannosidase, and alpha-galactosidase from the hyperthermophilic eubacterium Thermotoga neopolitana 5068 (1997), Appl. Biochem. Biotechnol., 63, 169-177.
[Zhu 1996] Zhu, A.; Leng.L.; Monahan, C.; Zhang, Z.; Hurst, R.; Lenny, L.; Goldstein, J. Characterization of a recombinant alpha-galactosidase for use in seroconversion from blood group B to 0 of human erythrocytes (1996), Arch. Biochem. Biophys., 327, 324-329.
[Liebl 1998] Liebl, W.; Wagner, B.; Schellhase, J. Properties of an alpha-Galactosidas, and structure of its gene galA, within an alpha- and beta-galactoside utilization gene cluster of the hyperthermophilic bacterium Thermotoga maritima (1998), Syst. Appl. Microbiol., 21, 1-11.
[Haibach 1991] Haibach, F.; Hata, J.; Mitra, M.; Dhar, M.; Harmata, M.; Sun, P.; Smith, D. Purification and characterization of a coffea canephora alpha-D-galactosidas isozyme (1991), Biochem. Biophys. Res. Commun., 181, 1564-1571.
[Zapater 1990] Zapater, I.G.; Ullah, A.H.J.; Wodzinsky, R.J. Extracellular alpha-galactosidase (e.c. 3.2.1.22) from Aspergillus ficuum NRRL 3135 purification and characterization (1990), Prep. Biochem., 20, 263-296.
[Rios 1993] Rios, S.; Pedregosa, A.M.; Monistrol, I.F.; Laborda, F. Purification and molecular properties of an alpha-galactosidase synthesized and secreted by Aspergillus nidulans (1993), FEMS Microbiol. Lett., 112, 35-42.
[Shibuya 1999] Shibuya, H.; Kobayashi, H.; Yoshida, S.; Kaneko, S.; Park, G.G.; Kusakabe, I. Purification and characterization of recombinant Mortierella vinacea alpha-galactosidase I and II expressed in Saccharomyces cerevisiae (1999), Biosci. Biotechnol. Biochem., 63, 1096-1099.
[Prendecka 2003] Prendecka, M.; Szyjka, K.; Rogalski, J. Purification and properties of alpha-galactosidase isozymes from Phlebia radiata (2003), Acta Microbiol. Pol., 52, 25-33.
[Ishiguro 2001] Ishiguro, M.; Kaneko, S.; Kuno, A.; Koyama, Y.; Yoshida, S.; Park, G.G.; Sakakibara, Y.; Kusakabe, I.; Kobayashi, H. Purification and characterization of the recombinant Thermus sp. strain T2 alpha-galactosidase expressed in Escherichia coli (2001), Appl. Environ. Microbiol., 67, 1601-1606.
[Silvestroni 2002] Silvestroni, A.; Connes, C.; Sesma, F.; Savoy de Giori, G.; Piard, J.C. Characterization of the melA locus for alpha-galactosidase in Lactobacillus plantarum (2002), Appl. Environ. Microbiol., 68, 5464-5471.
[Kase 2000] Kase, R.; Bierfreund, U.; Klein, A.; Kolter, T.; Utsumi, K.; Itoh, K.; Sandhoff, K.; Sakuraba, H. Characterization of two alpha-galactosidase mutants (Q279E and R301Q) found in an atypical variant of fabry disease (2000), Biochim. Biophys. Acta, 1501, 227-235.
[Puchart 2000] Puchart, V.; Vrsanska, M.; Bhat, M.K.; Biely, P. Purification and characterization of alpha-galactosidase from a thermophilic fungus Thermomyces lanuginosus (2000), Biochim. Biophys. Acta, 1524, 27-37.
[Sripuan 2003] Sripuan, T.; Aoki, K.; Yamamoto, K.; Tongkao, D.; Kumagai, H. Purification and characterization of thermostable alpha-galactosidase from Ganoderma lucidum (2003), Biosci. Biotechnol. Biochem., 67, 1485-1491.
[Xiao 2000] Xiao, M.; Tanaka, K.; Quian, X.M.; Yamamoto, K.; Kumagai, H. High-yield production and characterization of alpha-galactosidase from Bifidobacterium breve grown on raffinose (2000), Biotechnol. Lett., 22, 747-751.
[Kim 2003] Kim, W.D.; Kaneko, S.; Park, G.G.; Tanaka, H.; Kusakabe, I.; Kobayashi, H. Purification and characterization of alpha-galactosidase from sunflower seeds (2003), Biotechnol. Lett., 25, 353-358.
[Ozsoy 2003] Ozsoy, N.; Berkkan, H. Production and characterization of alpha-galactosidase from Aspergillus flavipes (2003), Cell Biochem. Funct., 21, 387-389.
[Ademark 2001] Ademark, P.; Larsson, M.; Tjerneld, F.; Stalbrand, H. Multiple alpha-galactosidases from Aspergillus niger: purification, characterization and substrate specificities (2001), Enzyme Microb. Technol., 29, 441-448.
[King 2002] King, M.R.; White, B.A.; Blaschek, H.P.; Chassy, B.M.; Mackie, R.I.; Cann, I.K.O. Purification and characterization of a thermostable alpha-galactosidase from Thermoanaerobacterium polysaccharolyticum (2002), J. Agric. Food Chem., 50, 5676-5682.
[Feurtado 2001] Feurtado, J.A.; Banik, M.; Bewley, J.D. the cloning and characterization of alpha-galactosidase present during and following germination of tomato (Lycopersicon esculentum Mill.) seed (2001), J. Exp. Bot., 52, 1239-1249.
[Miller 2001] Miller, E.S.; Parker, K.N.; Liebl, W.; Lam, D.; Callem, W.; Snead, M.A.; mathur, E.J.; Short, J.M.; Kelly, R.M. alpha-D-Galactosidases from Thermotoga species (2001), Methods Enzymol., 330, 246-260.
[Guimaraes 2001] Guimaraes, V.M.; Tavares de Rezende, S.; Moreira, M.A.; Goncalves de Barros, E.; Felix, C.R. Characterization of alpha-galactosidases from germinating soybean seed and their use for hydrolysis of oligosaccharides (2001), Phytochemistry, 58, 67-73.
[Chen 2000b] Chen, Y.; Jin, M.; Egborge, T.; Coppola, G.; Andre, J.; Calhoun, D.H. Expression and characterization of glycosylated and catalytically active recombinant human alpha-galactosidase A produced in Pichia pastoris (2000), Protein Expr. Purif., 20, 472-484.
[Post 2005] Post, D.A.; Luebke, V.E. Purification, cloning, and properties of alpha-galactosidase from Saccharopolyspora erythraea and its use as a reporter system (2005), Appl. Microbiol. Biotechnol., 67, 91-96.
[Soh 2006] Soh, C.P.; Ali, Z.M.; Lazan, H. Characterisation of an alpha-galactosidase with potential relevance to ripening related texture changes (2006), Phytochemistry, 67, 242-254.
[Rezessy-Szabo 2007a] Rezessy-Szabo, J.M.; Nguyen, Q.D.; Hoschke, A.; Braet, C.; Hajos, G.; Claeyssens, M. A novel thermostable alpha -galactosidase from the thermophilic fungus Thermomyces lanuginosus CBS 395.62/b: Purification and characterization (2007), Biochim. Biophys. Acta, 1770, 55-62.
[Li 2007] Li, S.; Kim, W.D.; Kaneko, S.; Prema, P.A.; Nakajima, M.; Kobayashi, H. Expression of rice (Oryza sativa L. var. Nipponbare) alpha-galactosidase genes in Escherichia coli and characterization (2007), Biosci. Biotechnol. Biochem., 71, 520-526.
[Carrera-Silva 2006] Carrera-Silva, E.A.; Silvestroni, A.; LeBlanc, J.G.; Piard, J.C.; Savoy de Giori, G.; Sesma, F. A thermostable alpha-galactosidase from Lactobacillus fermentum CRL722: genetic characterization and main properties (2006), Curr. Microbiol., 53, 374-378.
[Cao 2007] Cao, Y.; Yang, P.; Shi, P.; Wang, Y.; Luo, H.; Meng, K.; Zhang, Z.; Wu, N.; Yao, B.; Fan, Y. Purification and characterization of a novel protease-resistant alpha-galactosidase from Rhizopus sp. F78 ACCC 30795 (2007), Enzyme Microb. Technol., 41, 835-841.
[Falkoski 2006] Falkoski, D.L.; Guimaraes, V.M.; Callegari, C.M.; Reis, A.P.; de Barros, E.G.; de Rezende, S.T. Processing of soybean products by semipurified plant and microbial alpha-galactosidases (2006), J. Agric. Food Chem., 54, 10184-10190.
[Brouns 2006] Brouns, S.J.; Smits, N.; Wu, H.; Snijders, A.P; Wright, P.C.; de Vos, W.M.; van der Oost, J. Identification of a novel alpha-galactosidase from the hyperthermophilic archaeon Sulfolobus solfataricus. (2006), J. Bacteriol., 188, 2392-2399.
[Simerska 2007] Simerska, P.; Monti, D.; Cechova, I.; Pelantova, H.; Mackova, M.; Bezouska, K.; Riva, S.; Kren, V. Induction and characterization of an unusual alpha-D-galactosidase from Talaromyces flavus (2007), J. Biotechnol., 128, 61-71.
[Gote 2006] Gote, M.M.; Khan, M.I.; Gokhale, D.V.; Bastawde, K.B.; Khire, J.M. Purification, characterization and substrate specificity of thermostable alpha-galactosidase from Bacillus stearothermophilus (NCIM-5146) (2006), Process Biochem., 41, 1311-1317.
[Shankar 2009] Shankar, S.K.; Dhananjay, S.K.; Mulimani, V.H. Purification and characterization of thermostable alpha-galactosidase from Aspergillus terreus (GR) (2009), Appl. Biochem. Biotechnol., 152, 275-285.
[Cao 2009a] Cao, Y.; Wang, Y.; Meng, K.; Bai, Y.; Shi, P.; Luo, H.; Yang, P.; Zhou, Z.; Zhang, Z.; Yao, B. A novel protease-resistant alpha-galactosidase with high hydrolytic activity from Gibberella sp. F75: gene cloning, expression, and enzymatic characterization (2009), Appl. Microbiol. Biotechnol., 83, 875-884.
[Sinitsyna 2008] Sinitsyna, O.A.; Fedorova, E.A.; Vakar, I.M.; Kondratieva, E.G.; Rozhkova, A.M.; Sokolova, L.M.; Bubnova, T.M.; Okunev, O.N.; Chulkin, A.M.; Vinetsky, Y.P.; Sinitsyn, A.P. Isolation and characterization of extracellular alpha-galactosidases from Penicillium canescens (2008), Biochemistry (Moscow), 73, 97-106.
[Hamanaka 2008] Hamanaka, R.; Shinohara, T.; Yano, S.; Nakamura, M.; Yasuda, A.; Yokoyama, S.; Fan, J.Q.; Kawasaki, K.; Watanabe, M.; Ishii, S. Rescue of mutant alpha-galactosidase A in the endoplasmic reticulum by 1-deoxygalactonojirimycin leads to trafficking to lysosomes (2008), Biochim. Biophys. Acta, 1782, 408-413.
[Cao 2008] Cao, Y.; Huang, H.; Meng, K.; Yang, P.; Shi, P.; Wang, Y.; Luo, H.; Zhang, Z.; Wu, N.; Yao, B. Cloning and functional expression of an alpha-galactosidase from Yersinia pestis biovar Microtus str. 91001 (2008), Biosci. Biotechnol. Biochem., 72, 2203-2205.
[Anggraeni 2008] Anggraeni, A.A.; Sakka, M.; Kimura, T.; Ratanakhaokchai, K.; Kitaoka, M.; Sakka, K. Characterization of Bacillus halodurans alpha-galactosidase Mel4A encoded by the mel4A gene (BH2228) (2008), Biosci. Biotechnol. Biochem., 72, 2459-2462.
[Viana 2009] Viana, P.A.; de Rezende, S.T.; Passos, F.M.; Oliveira, J.S.; Teixeira, K.N.; Santos, A.M.; Bemquerer, M.P.; Rosa, J.C.; Santoro, M.M.; Guimaraes, V.M. Debaryomyces hansenii UFV-1 intracellular alpha-galactosidase characterization and comparative studies with the extracellular enzyme (2009), J. Agric. Food Chem., 57, 2515-2522.
[Fialho 2008] Fialho, L.d.S.; Guimaraes, V.M.; Callegari, C.M.; Reis, A.P.; Barbosa, D.S.; Borges, E.E.; Moreira, M.A.; de Rezende, S.T. Characterization and biotechnological application of an acid alpha-galactosidase from Tachigali multijuga Benth. seeds (2008), Phytochemistry, 69, 2579-2585.
[Fernandez-Leiro 2010a] Fernandez-Leiro, R.; Pereira-Rodriguez, A.; Cerdan, M.E.; Becerra, M.; Sanz-Aparicio, J. Crystallization and preliminary X-ray diffraction data of alpha-galactosidase from Saccharomyces cerevisiae (2010), Acta Crystallogr. Sect. F, 66, 44-47.
[Guce 2010] Guce, A.I.; Clark, N.E.; Salgado, E.N.; Ivanen, D.R.; Kulminskaya, A.A.; Brumer, H.; Garman, S.C. Catalytic mechanism of human alpha-galactosidase (2010), J. Biol. Chem., 285, 3625-3632.
[Cao 2009b] Cao, Y.; Wang, Y.; Luo, H.; Shi, P.; Meng, K.; Zhou, Z.; Zhang, Z.; Yao, B. Molecular cloning and expression of a novel protease-resistant GH-36 alpha-galactosidase from Rhizopus sp. F78 ACCC 30795 (2009), J. Microbiol. Biotechnol., 19, 1295-1300.
[Balabanova 2010] Balabanova, L.A.; Bakunina, I.Y.; Nedashkovskaya, O.I.; Makarenkova, I.D.; Zaporozhets, T.S.; Besednova, N.N.; Zvyagintseva, T.N.; Rasskazov, V.A. Molecular characterization and therapeutic potential of a marine bacterium Pseudoalteromonas sp. KMM 701 alpha-galactosidase (2010), Mar. Biotechnol., 12, 111-120.
[Yan 2010] Yan, S.; Wu, G. Mutation patterns in human alpha-galactosidase A (2010), Mol. Divers., 14, 147-154.
[Lee 2009] Lee, R.H.; Hsu, J.H.; Huang, H.J.; Lo, S.F.; Chen, S.C. Alkaline alpha-galactosidase degrades thylakoid membranes in the chloroplast during leaf senescence in rice (2009), New Phytol., 184, 596-606.
[Meng 2008] Meng, F.; Hu, L.; Wang, S.; Sui, X.; Wei, L.; Wei, Y.; Sun, J.; Zhang, Z. Effects of exogenous abscisic acid (ABA) on cucumber seedling leaf carbohydrate metabolism under low temperature (2008), Plant Growth Regul., 56, 233-244.
[Darmoise 2010] Darmoise, A.; Teneberg, S.; Bouzonville, L.; Brady, R.O.; Beck, M.; Kaufmann, S.H.; Winau, F. Lysosomal alpha-galactosidase controls the generation of self lipid antigens for natural killer T cells (2010), Immunity, 33, 216-228.
[Peters 2010] Peters, S.; Egert, A.; Stieger, B.; Keller, F. Functional identification of Arabidopsis ATSIP2 (At3g57520) as an alkaline alpha-galactosidase with a substrate specificity for raffinose and an apparent sink-specific expression pattern (2010), Plant Cell Physiol., 51, 1815-1819.
[Daitx 2012] Daitx, V.V.; Mezzalira, J.; Goldim, M.P.; Coelho, J.C. Comparison between alpha-galactosidase A activity in blood samples collected on filter paper, leukocytes and plasma (2012), Clin. Biochem., 45, 1233-1238.
[Zhou 2012] Zhou, J.; Dong, Y.; Li, J.; Zhang, R.; Tang, X.; Mu, Y.; Xu, B.; Wu, Q.; Huang, Z. Cloning, heterologous expression, and characterization of novel protease-resistant alpha-galactosidase from new Sphingomonas strain (2012), J. Microbiol. Biotechnol., 22, 1532-1539.
[Lukas 2013] Lukas, J.; Giese, A.K.; Markoff, A.; Grittner, U.; Kolodny, E.; Mascher, H.; Lackner, K.J.; Meyer, W.; Wree, P.; Saviouk, V.; Rolfs, A. Functional characterisation of alpha-galactosidase a mutations as a basis for a new classification system in Fabry disease (2013), PLoS Genet., 9, e1003632.
[Keegstra 1970] Keegstra, K.; Albersheim, P. The Involvement of glycosidases in the cell wall metabolism of suspension-cultured Acer pseudoplatanus cells (1970), Plant Physiol., 45, 675-678.
[Saad 2012] Saad, R.R.; Fawzi, E.M. Purification and characterization of a thermostable alpha-galactosidase from Thielavia terrestris NRRL 8126 in solid state fermentation (2012), Acta Biol. Hung., 63, 138-150 .
[Brumer III 1999b] Brumer III, H.; Sims, P.; Sinnott, M. Lignocellulose degradation by Phanerochaete chrysosporium Purification and characterization of the main alpha-galactosidase (1999), Biochem. J., 339, 43-53 .
[Rezessy-Szabo 2007b] Rezessy-Szabo, J.M.; Nguyen, Q.D.; Hoschke, A.; Braet, C.; Hajos, G.; Claeyssens, M. A novel thermostable alpha-galactosidase from the thermophilic fungus Thermomyces lanuginosus CBS 395.62/b purification and characterization (2007), Biochim. Biophys. Acta, 1770, 55-62 .
[Katrolia 2012] Katrolia, P.; Jia, H.; Yan, Q.; Song, S.; Jiang, Z.; Xu, H. Characterization of a protease-resistant alpha-galactosidase from the thermophilic fungus Rhizomucor miehei and its application in removal of raffinose family oligosaccharides (2012), Biores. Technol., 110, 578-586 .
[E 2015] E, S.; Potumarthi, R.; A, N.; Mangamoori, L. Purification and characterisation of intracellular alpha-galactosidases from Acinetobacter sp. (2015), 3 Biotech, 5, 925-932 .
[Yang 2015] Yang, D.; Tian, G.; Du, F.; Zhao, Y.; Zhao, L.; Wang, H.; Ng, T.B. A fungal alpha-galactosidase from Pseudobalsamia microspora capable of degrading raffinose family oligosaccharides (2015), Appl. Biochem. Biotechnol., 176, 2157-2169 .
[Yakimova 2017] Yakimova, B.; Tchorbanov, B.; Stoineva, I. Alpha-galactosidase and invertase from Penicillium chrysogenum sp.23 Purification, characteristics and hydrolysis of raffinose (2017), Bulg. Chem. Commun., 49, 101-106 .
[Daitx 2015] Daitx, V.V.; Mezzalira, J.; Moraes, V.d.a. .C.; Breier, A.C.; Ce, J.; Coelho, J.C. Comparing the alpha-galactosidase A biochemical properties from healthy individuals and Fabry disease patients (2015), Clin. Chim. Acta, 445, 60-64 .
[Baffa Junior 2018] Baffa Junior, J.; Viana, P.; de Rezende, S.; Soares, N.; Guimaraes, V. Immobilization of an alpha-galactosidase from Debaryomyces hansenni UFV-1 in cellulose film and its application in oligosaccharides hydrolysis (2018), Food Bioprod. Process., 111, 30-36 .
[Alvarez-Cao 2019] Alvarez-Cao, M.E.; Cerdan, M.E.; Gonzalez-Siso, M.I.; Becerra, M. Bioconversion of beet molasses to alpha-galactosidase and ethanol (2019), Front. Microbiol., 10, 405 .
[Citro 2016] Citro, V.; Pena-Garcia, J.; den-Haan, H.; Perez-Sanchez, H.; Del Prete, R.; Liguori, L.; Cimmaruta, C.; Lukas, J.; Cubellis, M.V.; Andreotti, G. Identification of an allosteric binding site on human lysosomal alpha-galactosidase opens the way to new pharmacological chaperones for Fabry disease (2016), PLoS ONE, 11, e0165463 .
[Riera 2015] Riera, C.; Lois, S.; Dominguez, C.; Fernandez-Cadenas, I.; Montaner, J.; Rodriguez-Sureda, V.; de la Cruz, X. Molecular damage in Fabry disease Characterization and prediction of alpha-galactosidase A pathological mutations (2015), Proteins Struct. Funct. Bioinform., 83, 91-104 .